The H+ Extruding F420 Dehydrogenase (FPO) Complex Family (TC 3.D.13)

Transporter Classification Database family. Class 3: Primary Active Transporters; subclass 3.D: Oxidoreduction-driven transporters. 1 transport systems.

3.D.13.1.1  The H+ extruding F420 Dehydrogenase (FPO) Complex, FpoABCDFHJKLMNO (see family description for details and Figure 6 in Mand and Metcalf 2019. FpoABCDFHJKLMNO: FpoA, 129 aas, Q8PU58; FpoB, 184 aas, WIM45900.1; FpoC, 158 aas, WIM42444.1; FpoD, 374 aas, WIM45898.1; FpoF, 346 aas, WIM47341.1; FpoH, 350 aas, Q8PU59; FpoJ, 176 aas, Q8FU61; FpoK, 102 aas, F1SVE0; FpoL, 672 aas, WIM45892.1; FpoM, 495 aas, F1SVH9; FpoN, 493 aas, F1SVL2; FpoO 131 aas, AAF65742.1. This is the same system as listed under TC# 3.D.9.1.1.
  Example: The FPO complex, FpoABCDFHJKLMNO of Methanosarcina mazei
  Substrates: hydron, coenzyme gamma-F420-2
  Proteins: fpoA (Q8PU58) - F(420)H(2) dehydrogenase subunit A - Methanosarcina mazei (strain ATCC BAA-159 / DSM 3647 / Goe1 / Go1 / JCM 11833 / OCM 88) (Methanosarcina frisia) - 3 TMS - Cell membrane / Multi-pass membrane protein; fpoK (F1SVE0) - F(420)H(2) dehydrogenase subunit K - Methanosarcina mazei (strain ATCC BAA-159 / DSM 3647 / Goe1 / Go1 / JCM 11833 / OCM 88) (Methanosarcina frisia) - 3 TMS; WIM45892.1 - F420H2 dehydrogenase subunit FpoL - Methanosarcina mazei - 18 TMS; fpoM (F1SVH9) - F(420)H(2) dehydrogenase subunit M - Methanosarcina mazei (strain ATCC BAA-159 / DSM 3647 / Goe1 / Go1 / JCM 11833 / OCM 88) (Methanosarcina frisia) - 15 TMS - Cell membrane / Multi-pass membrane protein; fpoN (F1SVL2) - F(420)H(2) dehydrogenase subunit N - Methanosarcina mazei (strain ATCC BAA-159 / DSM 3647 / Goe1 / Go1 / JCM 11833 / OCM 88) (Methanosarcina frisia) - 13 TMS - Cell membrane / Multi-pass membrane protein; AAF65742.1 - Methanosarcina mazei; WIM45900.1 - Methanosarcina mazei; WIM42444.1 - F420H2 dehydrogenase subunit FpoC - Methanosarcina mazei; fpoH (Q8PU59) - F(420)H(2) dehydrogenase subunit H - Methanosarcina mazei (strain ATCC BAA-159 / DSM 3647 / Goe1 / Go1 / JCM 11833 / OCM 88) (Methanosarcina frisia) - 8 TMS - Cell membrane / Multi-pass membrane protein; Q8FU61 - Glutamate--cysteine ligase - Corynebacterium efficiens (strain DSM 44549 / YS-314 / AJ 12310 / JCM 11189 / NBRC 100395); WIM45898.1 - F420H2 dehydrogenase subunit FpoD - Methanosarcina mazei; WIM47341.1 - F420H2 dehydrogenase subunit FpoF - Methanosarcina mazei
  Pfam: PF00146